Pathway figure: Plant Responses to Abiotic Stresses and Rhizobacterial Biostimulants: Metabolomics and Epigenetics Perspectives
Paper: Plant Responses to Abiotic Stresses and Rhizobacterial Biostimulants: Metabolomics and Epigenetics Perspectives. Motseoa M. Lephatsi, et al. Metabolites. 2021 Jul;11(7):457. PMC8305699, F2

Caption: Transcriptional regulatory networks of abiotic stress signals. Signal transduction pathways in drought, heat and cold-stress responses are either ABA-dependent or ABA independent. In the ABA-dependent pathway, ABRE functions as a main ABA-responsive element. MYB2 and MYC2 function in ABA-inducible gene expression of the RD22 gene. MYC2 also functions in JA-inducible gene expression. The RD26 NAC transcription factor is involved in ABA and JA-responsive gene expression in stress responses. DRE is mainly involved in the regulation of genes not only by drought and salt but also by cold stress. DREB1/CBFs are involved in cold-responsive gene expression. DREB2s are important transcription factors in dehydration and high salinity stress-responsive gene expression. Another ABA-independent pathway is controlled by drought and salt, but not by cold.
